calonectrin (cpd32403) in ModelSEED biochemistry

formula C19H26O6, charge 0, mass 350.411; SMILES CC(=O)OC[C@]12CCC(C)=C[C@H]1O[C@@H]1[C@H](OC(C)=O)C[C@@]2(C)C12CO2; InChIKey IGDIDZAQDRAJRB-NXWNTDFDSA-N

MetaCyc CPD-18411

Formed in:
- Acetyl-CoA + 15-O-deacetylcalonectrin <=> CoA + calonectrin (rxn44009)
Consumed in:
- O2 + Reduced flavin + calonectrin <=> H2O + H+ + Flavin + 3,15-diacetoxyscirpenol (rxn46301)
- 2 O2 + 2 Reduced flavin + calonectrin <=> 2 H2O + 2 H+ + 2 Flavin + 7,8-dihydroxycalonectrin (rxn48334)